riddelliine N-oxide
Danio rerio, Comparative Toxicogenomics Database, MeSH C068583

Riddelliine N-oxide results in increased activity of protein:
- gpt (PMID 37390955)
